Automatic matches of the figure's words to Homo sapiens gene names (unchecked): ATF4, TLR3, ATF6, TNF, BAX, CGAS, IRF3

Caption: In response to viral infection, the extrinsic pathway is initiated by death receptors following stimulation by the TNF proteins, resulting in downstream signaling and caspase-8 activation. The intrinsic pathway of apoptosis arises from proapoptotic stimuli, subsequently initiating mitochondrial membrane permeabilization and activation of caspase-9. Both pathways converge at the terminal activation of caspase-3 that executes apoptosis. ATF4, activating transcription factor 4; ATF6, activating transcription factor 6; BAK, BCL-2 antagonist or killer; BAX, BCL-2-associated X protein; cGAS/STING, cyclic GMP–AMP synthetase/stimulator of IFN genes; CHOP, CCAAT-enhancer-binding protein homologous protein; DISC, death-inducing signaling complex; EBV, Epstein–Barr virus; ER, endoplasmic reticulum; FMDV, Foot-and-mouth disease virus; HBV, hepatitis B virus; IRE1, inositol-requiring enzyme 1; IRF3, IFN-regulatory factor 3; JEV, Japanese encephalitis virus; MVA, modified vaccinia virus; PERK, PKR-like ER kinase; RIG-I, retinoic acid-inducible gene I; TLR3, Toll-like receptor 3; TNF, tumor necrosis factor; TRIF, Toll/IL-1 receptor domain-containing adapter inducing IFN-beta; WNV, West Nile virus.
Paper: Viral-mediated activation and inhibition of programmed cell death. Shayla Grace Verburg, et al. PLoS Pathog. 2022 Aug;18(8):e1010718. PMC9371342, F1
Pathway figure: Summary of the major components of the extrinsic and intrinsic pathways of apoptosis induction following viral infection
